# HPGD
Class: enzyme
Family: Prostaglandin synthases
Genes: human HPGD; mouse Hpgd; rat Hpgd

Ligands:
ML148 (inhibitor, inhibition; pIC50 7.2; human; PMID 21735612)
compound 3 [PMID: 21650226] (inhibitor, inhibition; pIC50 8.1; human; PMID 21650226)